2-Hydroxy-3-carboxybenzalpyruvate (cpd09798) in ModelSEED biochemistry

formula C11H6O6, charge -2, mass 234.0; SMILES O=C([O-])C(=O)/C=C/c1cccc(C(=O)[O-])c1O; InChIKey NCSHNHYNPKPIAU-SNAWJCMRSA-L

Synonyms: 3-(3-Carboxy-3-oxo-1-propenyl)-2-hydroxy-benzoic acid

KEGG C14095

Consumed in:
- 2-Hydroxy-3-carboxybenzalpyruvate => 2-Carboxy-2-hydroxy-8-carboxychromene (rxn04731, EC 5.3.99.-)
- H2O + 2-Hydroxy-3-carboxybenzalpyruvate <=> Pyruvate + 3-Formylsalicylic acid (rxn04732, EC 4.2.1.-)